Fatty Acids, Omega-6
Brachionus plicatilis, Comparative Toxicogenomics Database, MeSH D043371

Effects on cell and tissue processes:
- [bisphenol A affects fatty acid metabolic process] which results in increased abundance of Fatty Acids, Omega-6 (PMID 38880034)
